Patrinoside
KEGG compound C11640

Properties
- Formula: C21H34O11
- Exact mass: 462.2101
- Mol weight: 462.49

Classification
- Glycosides > O-glycosides > Iridoid glycosides

Cross-references
- CAS: 53962-20-2
- PubChem: 13805
- KNApSAcK: C00010645
- NIKKAJI: J10.825A
